The molecular signaling pathways underlying the effects of CC2238/AANP in endothelial cells, smooth muscle cells, and platelets
The T2238C Human Atrial Natriuretic Peptide Molecular Variant and the Risk of Cardiovascular Diseases. Speranza Rubattu, et al. Int J Mol Sci. 2018 Feb;19(2):540. PMC5855762, F1

Schematic representation of the molecular signaling pathways underlying the effects of CC2238/αANP in endothelial cells, smooth muscle cells, and platelets. Abbreviations: AC, adenylate cyclase; Akt, protein kinase B; APO-E, apolipoprotein E; ATP, adenosine triphosphate; BCL-2, B-cell lymphoma 2; cAMP, cyclic adenosine monophosphate; cGMP, cyclic guanosine monophosphate; CREB, cAMP response element-binding protein; DNAJA4, DnaJ (Hsp40) homolog; Egr-1, early growth response protein-1; eNOS, endothelial nitric oxide synthase; GC, guanylate cyclase; GTP, guanosine triphosphate; Gαi, inhibitory G protein; miR-21, microRNA-21; miR-199, microRNA-199; NADPH OX, nicotinamide adenine dinucleotide phosphate-oxidase; NO, nitric oxide; NOX2, NADPH oxidase 2; NPR-A/B, natriuretic peptide type A/B receptors; NPR-C, natriuretic peptide type C receptor; P-AKT, phosphoprotein kinase B; PDCD4, programmed cell death protein 4; PKA, protein kinase A; PKG, protein kinase G; PTEN, phosphatase and tensin homolog; ROS, reactive oxygen species; VSMCs, vascular smooth muscle cells; αANP, carboxy-terminal atrial natriuretic peptide, wild-type (T2238) and mutant (C2238). Arrows indicate the positive stimulation within each pathway. The dotted arrow indicates lower affinity binding of C2238 for NPRA/B.

Automatic matches of the figure's words to Homo sapiens gene names (unchecked): GIP, GAL, MT-ATP8, PTEN
Automatic matches of the figure's words to Mus musculus gene names (unchecked): ac, Gip, Gal, mt-Atp8, Pten
